Kinetic measurements of one enzymatic reaction
Homo sapiens: UMP/CMP kinase (EC 2.7.4.14), CMPK1 (P30085). Source: Characterization of human UMP/CMP kinase and its phosphorylation of D- and L-form deoxycytidine analogue monophosphates (PMID 11912132).
  - forward direction; rate law Michaelis-Menten; recombinant; pH 7.5, 37 °C; concentration(L-OddCMP) 0 to 0.005 M, Vmax 0.0001045 ± 1.65e-05 mol s^-1 g^-1, Km(L-OddCMP) 0.001037 ± 5.2e-05 M, concentration(ATP) 0.001 M

Reaction: ATP + L-OddCMP <-> ADP + L-OddCDP (SABIO-RK)